Pathway figure: ITK acts as a rheostat for the TCR signaling pathway
Paper: T Cells and Gene Regulation: The Switching On and Turning Up of Genes after T Cell Receptor Stimulation in CD8 T Cells. James M. Conley, et al. Front Immunol. 2016;7:76. PMC4770016, F2
Candidate Homo sapiens genes, from OCR of the figure and alias matching: LCK, ZAP70, ITK, CD69, IRF4

Caption: ITK acts as a rheostat for the TCR signaling pathway. While the expression of genes like CD69 and IL-2 is not directly proportional to the signaling input at the TCR, other genes like IRF4 have a graded response where expression continues to increase with higher affinity TCR stimulation. High-affinity antigens increase the duration of TCR binding, increasing the stability of activated Lck and Zap70, which amplifies downstream signaling by creating a larger pool of activated LAT signaling complexes. This creates a larger pool of activated ITK, represented here for simplification without the other signaling components in the pathway. We propose that the calcium signaling pathway is uniquely sensitive to ITK and can provide a mechanism for graded IRF4 expression.
